Reaction: H2O + L-Dehydroascorbate <-> (4R,5S)-4,5,6-Trihydroxy-2,3-dioxohexanoate (SABIO-RK)